Curated chemical-gene interactions, Comparative Toxicogenomics Database
Organism: Rattus norvegicus

The compound results in decreased activity of protein:
- Xdh (PMID 18694741)

Compound: lithospermic acid (MeSH C046833)
